SMCR8 (Smith-Magenis syndrome chromosome region, candidate 8)
Signalling relations curated in SPIKE. Organism: Homo sapiens.

Interacts with: RB1CC1 (IP) [PMID 20562859]